Organism: Homo sapiens
Category: Drug Action

Compounds and other labels in the diagram:
Sulfinpyrazone

Pathway: Sulfinpyrazone Drug Metabolism Action Pathway (PW145226)